iCW773R: Sulfur metabolism
Organism: Corynebacterium glutamicum ATCC 13032
1 reaction and 2 genes.
The model file names no subsystems; reactions are grouped by the subsystem or pathway that their identifiers have in BiGG, VMH, KEGG or MetaCyc, so a group may be only a fragment of its pathway.

reaction | equation | compartment | EC | gene rule | PMID
SULRi: sulfite reductase (NADPH2) | 5 H+ + 3 NADPH + Sulfite -> 3 H2O + Hydrogen sulfide + 3 NADP+ | cytosol | 1.8.2.2 | CGL_RS14030 and CGL_RS14035 | -

Genes: CGL_RS14030, CGL_RS14035